# Matrilin-3 complex
Organism: Bos taurus
Complex Portal accession: CPX-4522
Also called: Matrilin-3 homotetramer
Assembly: Homotetramer

A skeletal extracellular matrix complex that mediates interactions between major components of the extracellular matrix such as collagens and proteoglycans and contributes to their fibrillar network.

Properties: The structure of all matrilins is conserved: one or two von Willebrand factor A-like domains are interspersed by a variable number of epidermal growth factor-like calcium-binding domains and a small, C-terminal coiled-coil alpha-helical domain that facilitates oligomerisation. Matrilin-3 is the only family member with a single von Willebrand factor A-like domain. Matrilin-3 mainly assembles as tetramers but may also form dimers and trimers. It also combines with Matrilin-1 forming heterotrimers, -tetramers and -oligomers (CPX-4523).

Gene Ontology: matrilin complex (GO:0120216); calcium ion binding (GO:0005509); extracellular matrix structural constituent (GO:0005201); extracellular matrix organization (GO:0030198); extracellular matrix (GO:0031012)

Components:
MATN3 (UniProt F1MD94), 4 copies

Evidence: biological system reconstruction evidence based on inference from background scientific knowledge used in manual assertion (ECO:0005547)
References: PMID 15075323, PMID 10367731, PMID 29310791, PMID 10660556, PMID 9651330